# 4.1 complex
Type: complex
Organism: Homo sapiens
Identifier: SIGNOR-C386
Members: SLC4A1, GYPC, SLC2A1, EPB41, STOM, ADD1, ADD2

Targets:
4.1 complex (complex) up-regulates the activity of SPTB by binding. PMID 22465511